ZNF22-AS1 (Homo sapiens): relations recorded in Comparative Toxicogenomics Database
This database curates links between chemicals and genes. Its gene-to-gene pairs are inferred by rule, often only because both genes are linked to the same chemical, so the cited papers may not show a direct effect.

ZNF22-AS1 has its expression controlled by NOG [PMID 27188386].
ZNF22-AS1 is affected by benzo[a]pyrene [PMID 27901495, 32234424]; bis(2-ethylhexyl) phthalate [PMID 31163220]; dorsomorphin [PMID 27188386]; doxorubicin [PMID 29803840]; folic acid [PMID 21867686]; lead(0) [PMID 28903495]; valproic acid [PMID 29154799]; vorinostat [PMID 27188386].